HEPACAM (Homo sapiens): relations recorded in Comparative Toxicogenomics Database

HEPACAM is affected by (+)-catechin [PMID 24763279]; 2,3,7,8-tetrachlorodibenzodioxine [PMID 20106945, 21632981]; 4,4'-sulfonyldiphenol [PMID 31601247]; Delta(9)-tetrahydrocannabinol [PMID 29691375]; N-Nitrosopyrrolidine [PMID 32234424]; aflatoxin B1 [PMID 22100608]; benzo[a]pyrene [PMID 26238291, 27901495]; bisphenol A [PMID 30903817, 31601247]; caffeine [PMID 35688186]; calcitriol [PMID 21592394]; cyclosporin A [PMID 20106945, 21632981, 25562108]; fulvestrant [PMID 31601247]; lead(0) [PMID 28903495]; perfluorooctanoic acid [PMID 26879310]; silicon dioxide [PMID 25895662]; sodium arsenite [PMID 29301061]; testosterone [PMID 21592394]; urethane [PMID 28818685]; valproic acid [PMID 29154799].